SAM2 (SGD:S000002910)
Organism: Saccharomyces cerevisiae S288C
Type: Gene Ontology causal activity model

Annotated activities:
- SAM2 has methionine adenosyltransferase activity [direct assay: PMID 18078345]
- SAM2 acts in L-methionine catabolic process [mutant phenotype: PMID 4585174]
- SAM2 acts in S-adenosylmethionine biosynthetic process [mutant phenotype: PMID 17426150]
Other statements:
- SAM2 (active in cytoplasmic stress granule (existence overlaps cellular response to glucose starvation)) [direct assay: PMID 42505377]
- SAM2 (located in cytoplasmic stress granule) [high throughput direct assay: PMID 26777405]